PMM1 (Homo sapiens): relations recorded in Recon X
Pathway Commons derived these pairs by rule from the database's reactions. Any PMIDs belong to those reactions, and may not test the pair.

PMM1 catalyses a step that follows the step catalysed by AACS [PMID 7061426, 7150652, 8717435, 16906315]; CTH [PMID 8549746, 9451026, 10025667]; HK1; HK2; HK3; HKDC1; MPI [PMID 8307007, 9070917, 9119384, 9140401, 10980531]; NUDT5 [PMID 10567213, 10722730, 12717453]; OTC [PMID 7061426, 7150652, 8717435, 16906315].
PMM1 catalyses a step that precedes the step catalysed by CTH [PMID 8549746, 9451026, 10025667]; MPI; NANS [PMID 10749855].
PMM1 controls consumption of D-mannose 1-phosphate; D-mannose 6-phosphate [PMID 9070917, 9119384, 9140401].
PMM1 controls production of D-mannose 1-phosphate; D-mannose 6-phosphate.